Reactions and enzymes of one metabolic pathway
1. N-(3-aminopropyl)hydroxylamine + (2E)-oct-2-enoyl-CoA = N3-oct-2-enoyl-N3-hydroxy-1,3-diaminopropane + coenzyme A
   enzyme:  (EC 2.3.1)
   note: natural substrates
   ids: MetaCyc RXN-19515
2. N3-oct-2-enoyl-N3-hydroxy-1,3-diaminopropane + citrate + ATP = N1-citryl-N3-oct-2-enoyl-N3-hydroxy-1,3-diaminopropane + AMP + diphosphate + H+
   enzyme:  (EC 6.3.2)
   note: natural substrates
   ids: MetaCyc RXN-19516
3. propane-1,3-diamine + dioxygen + NADPH = N-(3-aminopropyl)hydroxylamine + H2O + NADP+
   enzyme:  (EC 1.14.13.M65)
   note: natural substrates
   ids: MetaCyc RXN-682
4. N3-oct-2-enoyl-N3-hydroxy-1,3-diaminopropane + N1-citryl-N3-oct-2-enoyl-N3-hydroxy-1,3-diaminopropane + ATP = acinetoferrin + AMP + diphosphate + H+
   enzyme:  (EC 6.3.2)
   note: natural substrates
   ids: MetaCyc RXN-19517
Gene names in square brackets are Swiss-Prot proteins with that EC number.

Pathway: acinetoferrin biosynthesis (MetaCyc pathway; reactions matched in BKMS-react)